PITPNB
Organism: Homo sapiens
Identifier: P48739
Protein name: Phosphatidylinositol transfer protein beta isoform

Regulation collected from pathway and interaction resources:
- PRKCA (Protein kinase C alpha type) acts on PITPNB [phosphoELM; PMID 11953429]
- AR (Androgen receptor) regulates transcription of PITPNB [HTRIdb; PMID 20610535]
- CREB1 (Cyclic AMP-responsive element-binding protein 1) induces transcription of PITPNB [TFactS; PMID 14973073]
- FOXP3 (Forkhead box protein P3) regulates transcription of PITPNB [HTRIdb; PMID 20554955]
- Phosphorylation at Ser165 by PRKCA [KEA; PMID 11953429]
- Phosphorylation at Ser262 by PRKCA [KEA; PMID 11953429]
- Binding partners, no direction known: LMO4 [HPRD, SPIKE; PMID 15231748]

Intercellular roles and location: intracellular